MNXR170064: reaction in the MetaNetX namespace

Reaction: 1-hexadecanoyl-sn-glycero-3-phosphocholine (MNXM1107742) + cholesteryl (9Z-octadecenoate) (MNXM730830) = 1-hexadecanoyl-2-(9Z-octadecenoyl)-sn-glycero-3-phosphocholine (MNXM1108429) + cholesterol (MNXM726122)
Mass and charge balanced.
Compounds:
- 1-hexadecanoyl-sn-glycero-3-phosphocholine (MNXM1107742; chebi:72998), C24H50NO7P, charge 0, SMILES CCCCCCCCCCCCCCCC(=O)OC[C@@H](O)COP(=O)([O-])OCC[N+](C)(C)C
- cholesteryl (9Z-octadecenoate) (MNXM730830; chebi:46898), C45H78O2, charge 0, SMILES CCCCCCCC/C=C\CCCCCCCC(=O)O[C@H]1CC[C@@]2(C)C(=CC[C@H]3[C@@H]4CC[C@H]([C@H](C)CCCC(C)C)[C@@]4(C)CC[C@@H]32)C1
- 1-hexadecanoyl-2-(9Z-octadecenoyl)-sn-glycero-3-phosphocholine (MNXM1108429; chebi:73001), C42H82NO8P, charge 0, SMILES CCCCCCCC/C=C\CCCCCCCC(=O)O[C@H](COC(=O)CCCCCCCCCCCCCCC)COP(=O)([O-])OCC[N+](C)(C)C
- cholesterol (MNXM726122; chebi:16113), C27H46O, charge 0, SMILES CC(C)CCC[C@@H](C)[C@H]1CC[C@H]2[C@@H]3CC=C4C[C@@H](O)CC[C@]4(C)[C@H]3CC[C@]12C

The same reaction in each source database:
- Rhea 53456: 1-hexadecanoyl-2-(9Z-octadecenoyl)-sn-glycero-3-phosphocholine + cholesterol = cholesteryl (9Z-octadecenoate) + 1-hexadecanoyl-sn-glycero-3-phosphocholine
